15-methylhexadecasphinganine 1-phosphate (cpd40276) in ModelSEED biochemistry

formula C17H37NO5P, charge -1; SMILES CC(C)CCCCCCCCCCC[C@@H](O)[C@@H]([NH3+])COP(=O)([O-])[O-]; InChIKey NWNOHXIGPZLKDY-DLBZAZTESA-M

Synonyms: (2S,3R)-2-azaniumyl-3-hydroxy-15-methylhexadecyl phosphate; 15-methylhexadecadihydrosphingosine 1-phosphate(1-)

ChEBI 71030

Formed in:
- ATP + 15-methylhexadecasphinganine <=> ADP + H+ + 15-methylhexadecasphinganine 1-phosphate (rxn50310)
Consumed in:
- 15-methylhexadecasphinganine 1-phosphate <=> Phosphoethanolamine + 13-methyltetradecanal (rxn50309)